Drug: Simple syrup (JP18)
KEGG drug D05286
Also called: Syrup (NF)

Efficacy:
Pharmaceutic aid (flavor)

Classification:
Therapeutic category of drugs in Japan > 7  Agents not mainly for therapeutic purpose > 71  Dispensing medicines > 714  Flavorings, deodorants, coloring agents > 7142  Syrups
Drugs listed in the Japanese Pharmacopoeia > Chemicals

Comment:
Simple syrup is solution of White soft sugar
Therapeutic category: 7142
Product: D05286<JP>

Cross-references:
CAS: 68131-37-3
PubChem: 17398267
